Fermentative hydrogen production from glucose by E
Metabolically engineered bacteria for producing hydrogen via fermentation. Gönül Vardar‐Schara, et al. Microb Biotechnol. 2008 Mar;1(2):107-125. PMC3864445, F2

Fermentative hydrogen production from glucose by E. coli, a well‐studied facultative anaerobic bacterium. Hydrogen is produced through the action of the FHL complex. The maximum theoretical hydrogen yield is 2 mol of H2 per mole of glucose. The glucose metabolic pathway yields succinate, lactate, acetate, ethanol and formate, as fermentation end‐products. The proteins shown in bold with an asterisk have been studied through metabolic engineering in order to enhance the biohydrogen production. PFL, pyruvate formate lyase; FDH, formate dehydrogenase; FHL, formate hydrogen lyase; Hyd, hydrogenase; CoA, coenzyme A.

Automatic matches of the figure's words to Homo sapiens gene names (unchecked): LDHA, HYD2, MAX
